Proposed alkaloid biosynthetic pathway in response to TIA precursors and MeJA
Metabolic Profiling of Dendrobium officinale in Response to Precursors and Methyl Jasmonate. Chunyan Jiao, et al. Int J Mol Sci. 2018 Mar;19(3):728. PMC5877589, Figure 8

Proposed alkaloid biosynthetic pathway in response to TIA precursors and MeJA. Metabolites in gray indicate not detected in this study; alkaloids are shown in blue characters. Green and red boxes represent the decrease and increase level of metabolites, respectively.

Candidate Homo sapiens genes, from OCR of the figure and alias matching: STATH
